Ortholog: 4-hydroxybenzaldehyde dehydrogenase (NADP+)
KEGG ortholog K20199
Symbol: pchA
EC: 1.2.1.96

## Reactions catalysed
- 4-Hydroxybenzaldehyde + NADP+ + H2O <=> 4-Hydroxybenzoate + NADPH + H+ (R01294)
- 4-Hydroxy-3-methylbenzaldehyde + NADP+ + H2O <=> 4-Hydroxy-3-methylbenzoate + NADPH + H+ (R11195)

## Pathways
- Toluene degradation (map00623)
- Microbial metabolism in diverse environments (map01120)

## Functional classification
- Enzymes > 1. Oxidoreductases > 1.2  Acting on the aldehyde or oxo group of donors > 1.2.1  With NAD+ or NADP+ as acceptor > 1.2.1.96  4-hydroxybenzaldehyde dehydrogenase (NADP+)

## Cross-references
- COG: COG1012

## References
- Chen YF et al. The catabolism of 2,4-xylenol and p-cresol share the enzymes for the oxidation of para-methyl group in Pseudomonas putida NCIMB 9866. Appl Microbiol Biotechnol 98:1349-56 (2014) doi:10.1007/s00253-013-5001-z
